Pathway figure: Therapeutic potential of vasoactive intestinal peptide and its receptor VPAC2 in type 2 diabetes
Paper: Therapeutic potential of vasoactive intestinal peptide and its receptor VPAC2 in type 2 diabetes. Xintong Hou, et al. Front Endocrinol (Lausanne). 2022;13:984198. PMC9531956, F1
Automatic matches of the figure's words to Homo sapiens gene names (unchecked): ATP8A2, VIPR2, PRKAR1A, PRKAR1B, PRKAR2A, PRKAR2B, PRKACA, PRKACB, PRKACG, VIP, CPAMD8, ADCY1, ADCY2, ADCY3, ADCY4, ADCY5, ADCY6, ADCY7, ADCY8, ADCY9, ADCY10, RAPGEF3, RAPGEF4

Caption: VIP activates the VPAC2 signaling pathway in pancreatic islets. VIP binding to VPAC2 receptors on β-cells activates AC and increases the concentration of cAMP, which activates PKA and the Epac family. PKA triggers the closure of ATP-dependent K+ channels, resulting in plasma membrane depolarization, and the opening of voltage-gated Ca2+ channels, which leads to an increased influx of Ca2+. Activation of Epac mobilizes the release of Ca2+ from internal storage. Both the processes cause elevated intracellular Ca2+ levels and the release of insulin through exocytosis.
